EC 1.2.1.22: lactaldehyde dehydrogenase (BRENDA) (part 2 of 2)
Reaction: (S)-lactaldehyde + NAD+ + H2O = (S)-lactate + NADH + H+

Crystal structure:
- by the hanging-drop, vapor-diffusion method. Serendipitous crystal structure of unliganded lactaldehyde dehydrogenase determined by multiple isomorphous replacement using anomalous scattering, at 2.2 A resolution. Crystal structure of the ternary enzyme complex with products lactate and NADH at 2.1 A resolution, and binary complex complex with NADPH at 2.7 A resolution. The ternary complex reveals that the nicotinamide ring of NADH occupies two distinct conformations, one with the ring positioned in the active site in the so-called hydrolysis conformation and another with the ring extended out of the active site into the solvent region; Escherichia coli [Di Costanzo 2006]
- in complex with NADH and lactate; Escherichia coli [Di Costanzo 2006]

Cloning:
- expression in Escherichia coli; Methanocaldococcus jannaschii, Escherichia coli [Grochowski 2006, Di Costanzo 2006]
- expression in Escherichia coli BL21 as His-tag fusion protein; Escherichia coli [Rodriguez-Zavala 2006]
- gene aldA, recombinant expression of wild-type and mutant enzymes in Escherichia coli strain BL21(DE3); Escherichia coli [Wu 2016b]
- gene AN0544 or aldA, DNA and amino acid sequence determination and analysis, genetic organization; Aspergillus nidulans [MacCabe 2021a]
- heterologous expression with taxadiene synthase in Escherichia coli BL21(DE3); Escherichia coli [Di Costanzo 2006]
- overexpression in Escherichia coli cells as a His6-tagged enzyme; Azotobacter vinelandii, Scheffersomyces stipitis [Watanabe 2008]
- vectors containing His-Tag constructs overexpressed in Escherichia coli BL21 (DE3)pLysS strain; Escherichia coli [Rodriguez-Zavala 2008]

Purification:
- anion-exchange chromatography; Methanocaldococcus jannaschii [Grochowski 2006]
- by gel filtration; Escherichia coli [Di Costanzo 2006]
- mutant F180T purified to homogeneity (more than 95% pure), on Ni2+ resin; Escherichia coli [Rodriguez-Zavala 2008]
- Ni-affinity chromatography; Escherichia coli [Rodriguez-Zavala 2006]
- nickel-chelating affinity column; Azotobacter vinelandii, Scheffersomyces stipitis [Watanabe 2008]
- partial; Bacillus subtilis [Willetts 1970]
- recombinant wild-type and mutant enzymes from Escherichia coli strain BL21(DE3) by anion exchange chromatography to near homogeneity; Escherichia coli [Wu 2016b]
- three chromatography steps; Escherichia coli [Di Costanzo 2006]

Names used:
- cf. EC 1.2.1.3; Aspergillus nidulans [MacCabe 2021a]
- ALD; Escherichia coli [Rodriguez-Zavala 2006, Rodriguez-Zavala 2008]
- AldA; Escherichia coli, Aspergillus nidulans [Wu 2016a, Wu 2016b, MacCabe 2021a, MacCabe 2021b]
- aldehyde dehyrogenase; Aspergillus nidulans [MacCabe 2021a]
- ALDH; Escherichia coli [Di Costanzo 2006]
- AN0544; Aspergillus nidulans [MacCabe 2021a]
- AN0544 (locus name); Aspergillus nidulans [MacCabe 2021b]
- AvLADH; Azotobacter vinelandii [Watanabe 2008]
- L-lactaldehyde dehydrogenase; Trypanosoma brucei, Trypanosoma cruzi, Leishmania major, Azotobacter vinelandii, Scheffersomyces stipitis, Escherichia coli, Saccharolobus solfataricus, Aspergillus nidulans [Greig 2009, Watanabe 2008, Wu 2016b, Wolf 2016, MacCabe 2021a, MacCabe 2021b]
- Lactaldehyde dehydrogenase; Escherichia coli, Methanocaldococcus jannaschii [Rodriguez-Zavala 2006, Grochowski 2006, Di Costanzo 2006]
- LADH; Trypanosoma brucei, Trypanosoma cruzi, Leishmania major, Azotobacter vinelandii, Scheffersomyces stipitis, Aspergillus nidulans [Greig 2009, Watanabe 2008, MacCabe 2021a]
- MJ1411; Methanocaldococcus jannaschii [Grochowski 2006]
- NAD-dependent lactaldehyde dehydrogenase; Saccharomyces cerevisiae [Inoue 1985]
- PsLADH; Scheffersomyces stipitis [Watanabe 2008]
- SSO3117 (locus name); Saccharolobus solfataricus [Wolf 2016]

References:
[Inoue 1985] Inoue, Y.; Watanabe, K.; Shimosaka, M.; Saikusa, T.; Fukuda, Y.; Murata, K.; Kimura, A. Metabolism of 2-oxoaldehydes in yeasts. Purification and characterization of lactaldehyde dehydrogenase from Saccharomyces cerevisiae (1985), Eur. J. Biochem., 153, 243-247.
[Willetts 1970] Willetts, A.J.; Turner, J.M. Threonine metabolism in a strain of Bacillus subtilis: enzymic oxidation of the intermediate DL-lactaldehyde (1970), Biochim. Biophys. Acta, 222, 234-236.
[Rodriguez-Zavala 2006] Rodriguez-Zavala, J.S.; Allali-Hassani, A.; Weiner, H. Characterization of E. coli tetrameric aldehyde dehydrogenases with atypical properties compared to other aldehyde dehydrogenases (2006), Protein Sci., 15, 1387-1396.
[Grochowski 2006] Grochowski, L.L.; Xu, H.; White, R.H. Identification of lactaldehyde dehydrogenase in Methanocaldococcus jannaschii and its involvement in production of lactate for F420 biosynthesis (2006), J. Bacteriol., 188, 2836-2844.
[Di Costanzo 2006] Di Costanzo, L.; Gomez, G.A.; Christianson, D.W. Crystal structure of lactaldehyde dehydrogenase from Escherichia coli and inferences regarding substrate and cofactor specificity (2006), J. Mol. Biol., 366, 481-493.
[Greig 2009] Greig, N.; Wyllie, S.; Patterson, S.; Fairlamb, A.H. A comparative study of methylglyoxal metabolism in trypanosomatids (2009), FEBS J., 276, 376-386.
[Rodriguez-Zavala 2008] Rodriguez-Zavala, J.S. Enhancement of coenzyme binding by a single point mutation at the coenzyme binding domain of E. coli lactaldehyde dehydrogenase (2008), Protein Sci., 17, 563-570.
[Watanabe 2008] Watanabe, S.; Piyanart, S.; Makino, K. Metabolic fate of L-lactaldehyde derived from an alternative L-rhamnose pathway (2008), FEBS J., 275, 5139-5149.
[Wu 2016a] Wu, X.; Xu, L.; Yan, M. A new NAD(+)-dependent glyceraldehyde dehydrogenase obtained by rational design of l-lactaldehyde dehydrogenase from Escherichia coli (2016), Biosci. Biotechnol. Biochem., 80, 2306-2310.
[Wu 2016b] Wu, X.; Xu, L.; Yan, M. A new NAD+-dependent glyceraldehyde dehydrogenase obtained by rational design of l-lactaldehyde dehydrogenase from Escherichia coli (2016), Biosci. Biotechnol. Biochem., 80, 2306-2310 .
[Wolf 2016] Wolf, J.; Stark, H.; Fafenrot, K.; Albersmeier, A.; Pham, T.K.; Mueller, K.B.; Meyer, B.H.; Hoffmann, L.; Shen, L.; Albaum, S.P.; Kouril, T.; Schmidt-Hohagen, K.; Neumann-Schaal, M.; Braesen, C.; Kalinowski, J.; Wright, P.C.; Albers, S.V.; Schomburg, D.; Siebers, B. A systems biology approach reveals major metabolic changes in the thermoacidophilic archaeon Sulfolobus solfataricus in response to the carbon source L-fucose versus D-glucose (2016), Mol. Microbiol., 102, 882-908 .
[MacCabe 2021a] MacCabe, A.; Sanmartin, G.; Orejas, M. Identification of the genes encoding the catalytic steps corresponding to LRA4 (l-2-keto-3-deoxyrhamnonate aldolase) and L-lactaldehyde dehydrogenase in Aspergillus nidulans evidence for involvement of the loci AN9425/lraD and AN0544/aldA in the L-rhamnose catabolic pathway (2021), Environ. Microbiol., 23, 2420-2432 .
[MacCabe 2021b] MacCabe,A.; Sanmartin, G.; Orejas, M. Identification of the genes encoding the catalytic steps corresponding to LRA4 (l-2-keto-3-deoxyrhamnonate aldolase) and L-lactaldehyde dehydrogenase in Aspergillus nidulans evidence for involvement of the loci AN9425/lraD and AN0544/aldA in the l-rhamnose catabolic pathway (2021), Environ. Microbiol., 2021, 2420-2432 .